MOB3A: innate immunity interactions
Curated in InnateDB. Organism: Homo sapiens.

- APP physically associates with MOB3A (MOBKL2A) (physical association). protein array, PMID 21832049